Pathway figure: Therapeutic approaches to vascular Ehlers–Danlos syndrome
Paper: Current Evidence and Future Perspectives in the Medical Management of Vascular Ehlers–Danlos Syndrome: Focus on Vascular Prevention. Giacomo Buso, et al. J Clin Med. 2024 Jul;13(14). PMC11278074, F1
Possible Homo sapiens genes, matched automatically to the figure's text: MMP9, ATR, SRC, AR

Caption: Potential therapeutic approaches to vascular Ehlers–Danlos syndrome. Celiprolol may reduce total peripheral resistance by dilating skeletal muscle resistance vessels through β2-adrenergic receptors and might decrease arterial wall shear stress by lowering heart rate through β1-adrenergic receptor antagonism. This drug could also reduce vascular oxidative stress at the arterial wall level by stimulating nitric oxide production. Lastly, it might increase arterial stiffness by enhancing TGFβ-mediated pro-fibrotic mechanisms and promoting collagen synthesis via β1 antagonism and β2 stimulation, respectively. By acting on angiotensin receptors, sartans could provide vascular protection either by inducing vasodilation or by limiting the adverse effects of angiotensin II on vascular remodeling. Targeting matrix metalloproteinases (MMPs) via doxycycline might counteract collagen degradation, thereby increasing its content in the arterial wall and enhancing vessel stiffness. Inhibition of phospholipase C/inositol 1,4,5-triphosphate/protein kinase C/extracellular signal-regulated kinase (PLC/IP3/PKC/ERK) has been shown to prevent spontaneous fatal aortic rupture in a mouse model. Antiandrogen medications may also contribute by interfering with this signaling pathway. Future research should identify drugs capable of improving mechanisms of autophagy, endoplasmic reticulum (ER) homeostasis, and stress response, which are likely to contribute substantially in the natural history of vEDS. Red lines: inhibition; green lines: stimulation; AR: androgen receptor; AT1R: angiotensin 1 receptor; β2AR: β2-adrenergic receptor; DHT: dihydrotestosterone; ECM: extracellular matrix; ER: endoplasmic reticulum; MMP: matrix metalloproteinase
